Fatty acid elongation in cytosol (uneven) in an organism that the file does not name
Subsystem of OptFlux repository model iAL1006, a genome-scale metabolic model of an organism that the file does not name. It holds 29 reactions and 9 genes.

1. 3-oxoacyl-[acyl-carrier-protein] synthase (r0882), EC 2.3.1.41
   malonyl-[acp]_C3H3O3SR + pentadecanoyl-[acp]_C15H29OSR -> acyl-carrier protein_HSR + 3-oxoheptadecanoyl-[acp]_C17H31O2SR + CO2_CO2  (cytosol)
   Genes: (Pc14g00750 or Pc21g10840) or Pc22g09030

2. acetyl coenzyme A-acyl-carrier-protein transacylase (r0886), EC 2.3.1.38
   propionyl-CoA_C24H40N7O17P3S + acyl-carrier protein_HSR -> propionyl-[acp]_C3H5OSR + coenzyme A_C21H36N7O16P3S  (cytosol)
   Genes: Pc14g00740

3. 3-oxoacyl-[acyl-carrier-protein] synthase (r0887), EC 2.3.1.41
   malonyl-[acp]_C3H3O3SR + propionyl-[acp]_C3H5OSR -> 3-oxopentanoyl-[acp]_C5H7O2SR + acyl-carrier protein_HSR + CO2_CO2  (cytosol)
   Genes: (Pc14g00750 or Pc21g10840) or Pc22g09030

4. 3-oxoacyl-[acyl-carrier-protein] reductase (r0888), EC 1.1.1.100
   3-oxopentanoyl-[acp]_C5H7O2SR + NADPH_C21H30N7O17P3 <-> 3-hydroxypentanoyl-[acp]_C5H9O2SR + NADP(+)_C21H28N7O17P3  (cytosol)
   Genes: ((((Pc16g05150 or Pc16g12960) or Pc21g10840) or Pc21g17680) or Pc21g20220) or Pc21g21810

5. 3-hydroxypalmitoyl-[acyl-carrier-protein] dehydratase (r0889), EC 4.2.1.61
   3-hydroxypentanoyl-[acp]_C5H9O2SR <-> H2O_H2O + trans-pent-2-enoyl-[acp]_C5H7OSR  (cytosol)
   Genes: Pc14g00740

6. enoyl-ACP reductase (r0890), EC 1.3.1.9
   pentanoyl-[acp]_C5H9OSR + NADP(+)_C21H28N7O17P3 <-> NADPH_C21H30N7O17P3 + trans-pent-2-enoyl-[acp]_C5H7OSR  (cytosol)
   Genes: Pc14g00740

7. 3-oxoacyl-[acyl-carrier-protein] reductase (r0883), EC 1.1.1.100
   3-oxoheptadecanoyl-[acp]_C17H31O2SR + NADPH_C21H30N7O17P3 <-> NADP(+)_C21H28N7O17P3 + 3-hydroxyheptadecanoyl-[acp]_C17H33O2SR  (cytosol)
   Genes: ((((Pc16g05150 or Pc16g12960) or Pc21g10840) or Pc21g17680) or Pc21g20220) or Pc21g21810

8. 3-hydroxypalmitoyl-[acyl-carrier-protein] dehydratase (r0884), EC 4.2.1.61
   3-hydroxyheptadecanoyl-[acp]_C17H33O2SR <-> H2O_H2O + trans-heptadec-2-enoyl-[acp]_C17H31OSR  (cytosol)
   Genes: Pc14g00740

9. enoyl-ACP reductase (r0885), EC 1.3.1.9
   NADP(+)_C21H28N7O17P3 + heptadecanoyl-[acp]_C17H33OSR <-> trans-heptadec-2-enoyl-[acp]_C17H31OSR + NADPH_C21H30N7O17P3  (cytosol)
   Genes: Pc14g00740

10. enoyl-ACP reductase (r0881), EC 1.3.1.9
   pentadecanoyl-[acp]_C15H29OSR + NADP(+)_C21H28N7O17P3 <-> trans-pentadec-2-enoyl-[acp]_C15H27OSR + NADPH_C21H30N7O17P3  (cytosol)
   Genes: Pc14g00740

11. 3-hydroxypalmitoyl-[acyl-carrier-protein] dehydratase (r0880), EC 4.2.1.61
   3-hydroxypentadecanoyl-[acp]_C15H29O2SR <-> H2O_H2O + trans-pentadec-2-enoyl-[acp]_C15H27OSR  (cytosol)
   Genes: Pc14g00740

12. 3-hydroxypalmitoyl-[acyl-carrier-protein] dehydratase (r0893), EC 4.2.1.61
   3-hydroxyheptanoyl-[acp]_C7H13O2SR <-> H2O_H2O + trans-hept-2-enoyl-[acp]_C7H11OSR  (cytosol)
   Genes: Pc14g00740

13. enoyl-ACP reductase (r0894), EC 1.3.1.9
   trans-hept-2-enoyl-[acp]_C7H11OSR + NADPH_C21H30N7O17P3 <-> heptanoyl-[acp]_C7H13OSR + NADP(+)_C21H28N7O17P3  (cytosol)
   Genes: Pc14g00740

14. 3-oxoacyl-[acyl-carrier-protein] synthase (r0866), EC 2.3.1.41
   heptanoyl-[acp]_C7H13OSR + malonyl-[acp]_C3H3O3SR -> acyl-carrier protein_HSR + 3-oxononanoyl-[acp]_C9H15O2SR + CO2_CO2  (cytosol)
   Genes: (Pc14g00750 or Pc21g10840) or Pc22g09030

15. 3-oxoacyl-[acyl-carrier-protein] reductase (r0867), EC 1.1.1.100
   3-hydroxynonanoyl-[acp]_C9H17O2SR + NADP(+)_C21H28N7O17P3 <-> 3-oxononanoyl-[acp]_C9H15O2SR + NADPH_C21H30N7O17P3  (cytosol)
   Genes: ((((Pc16g05150 or Pc16g12960) or Pc21g10840) or Pc21g17680) or Pc21g20220) or Pc21g21810

16. 3-oxoacyl-[acyl-carrier-protein] reductase (r0892), EC 1.1.1.100
   3-oxoheptanoyl-[acp]_C7H11O2SR + NADPH_C21H30N7O17P3 <-> NADP(+)_C21H28N7O17P3 + 3-hydroxyheptanoyl-[acp]_C7H13O2SR  (cytosol)
   Genes: ((((Pc16g05150 or Pc16g12960) or Pc21g10840) or Pc21g17680) or Pc21g20220) or Pc21g21810

17. enoyl-ACP reductase (r0869), EC 1.3.1.9
   NADP(+)_C21H28N7O17P3 + nonanoyl-[acp]_C9H17OSR <-> trans-non-2-enoyl-[acp]_C9H15OSR + NADPH_C21H30N7O17P3  (cytosol)
   Genes: Pc14g00740

18. 3-hydroxypalmitoyl-[acyl-carrier-protein] dehydratase (r0868), EC 4.2.1.61
   3-hydroxynonanoyl-[acp]_C9H17O2SR <-> H2O_H2O + trans-non-2-enoyl-[acp]_C9H15OSR  (cytosol)
   Genes: Pc14g00740

19. 3-hydroxypalmitoyl-[acyl-carrier-protein] dehydratase (r0876), EC 4.2.1.61
   3-hydroxytridecanoyl-[acp]_C13H25O2SR <-> H2O_H2O + trans-tridec-2-enoyl-[acp]_C13H23OSR  (cytosol)
   Genes: Pc14g00740

20. enoyl-ACP reductase (r0877), EC 1.3.1.9
   NADP(+)_C21H28N7O17P3 + tridecanoyl-[acp]_C13H25OSR <-> NADPH_C21H30N7O17P3 + trans-tridec-2-enoyl-[acp]_C13H23OSR  (cytosol)
   Genes: Pc14g00740

21. 3-oxoacyl-[acyl-carrier-protein] reductase (r0879), EC 1.1.1.100
   3-oxopentadecanoyl-[acp]_C15H27O2SR + NADPH_C21H30N7O17P3 <-> 3-hydroxypentadecanoyl-[acp]_C15H29O2SR + NADP(+)_C21H28N7O17P3  (cytosol)
   Genes: ((((Pc16g05150 or Pc16g12960) or Pc21g10840) or Pc21g17680) or Pc21g20220) or Pc21g21810

22. 3-oxoacyl-[acyl-carrier-protein] reductase (r0875), EC 1.1.1.100
   3-oxotridecanoyl-[acp]_C13H23O2SR + NADPH_C21H30N7O17P3 <-> 3-hydroxytridecanoyl-[acp]_C13H25O2SR + NADP(+)_C21H28N7O17P3  (cytosol)
   Genes: ((((Pc16g05150 or Pc16g12960) or Pc21g10840) or Pc21g17680) or Pc21g20220) or Pc21g21810

23. enoyl-ACP reductase (r0873), EC 1.3.1.9
   trans-undeca-2-enoyl-[acp]_C11H19OSR + NADPH_C21H30N7O17P3 <-> NADP(+)_C21H28N7O17P3 + undecanoyl-[acp]_C11H21OSR  (cytosol)
   Genes: Pc14g00740

24. 3-oxoacyl-[acyl-carrier-protein] synthase (r0874), EC 2.3.1.41
   malonyl-[acp]_C3H3O3SR + undecanoyl-[acp]_C11H21OSR -> acyl-carrier protein_HSR + 3-oxotridecanoyl-[acp]_C13H23O2SR + CO2_CO2  (cytosol)
   Genes: (Pc14g00750 or Pc21g10840) or Pc22g09030

25. 3-oxoacyl-[acyl-carrier-protein] reductase (r0871), EC 1.1.1.100
   3-oxoundecanoyl-[acp]_C11H19O2SR + NADPH_C21H30N7O17P3 <-> 3-hydroxyundecanoyl-[acp]_C11H21O2SR + NADP(+)_C21H28N7O17P3  (cytosol)
   Genes: ((((Pc16g05150 or Pc16g12960) or Pc21g10840) or Pc21g17680) or Pc21g20220) or Pc21g21810

26. 3-hydroxypalmitoyl-[acyl-carrier-protein] dehydratase (r0872), EC 4.2.1.61
   3-hydroxyundecanoyl-[acp]_C11H21O2SR <-> H2O_H2O + trans-undeca-2-enoyl-[acp]_C11H19OSR  (cytosol)
   Genes: Pc14g00740

27. 3-oxoacyl-[acyl-carrier-protein] synthase (r0891), EC 2.3.1.41
   malonyl-[acp]_C3H3O3SR + pentanoyl-[acp]_C5H9OSR -> acyl-carrier protein_HSR + 3-oxoheptanoyl-[acp]_C7H11O2SR + CO2_CO2  (cytosol)
   Genes: (Pc14g00750 or Pc21g10840) or Pc22g09030

28. 3-oxoacyl-[acyl-carrier-protein] synthase (r0878), EC 2.3.1.41
   malonyl-[acp]_C3H3O3SR + tridecanoyl-[acp]_C13H25OSR -> 3-oxopentadecanoyl-[acp]_C15H27O2SR + acyl-carrier protein_HSR + CO2_CO2  (cytosol)
   Genes: (Pc14g00750 or Pc21g10840) or Pc22g09030

29. 3-oxoacyl-[acyl-carrier-protein] synthase (r0870), EC 2.3.1.41
   malonyl-[acp]_C3H3O3SR + nonanoyl-[acp]_C9H17OSR -> 3-oxoundecanoyl-[acp]_C11H19O2SR + acyl-carrier protein_HSR + CO2_CO2  (cytosol)
   Genes: (Pc14g00750 or Pc21g10840) or Pc22g09030